NMR-Based Stable Isotope Resolved Metabolomics in Systems Biochemistry
NMR-Based Stable Isotope Resolved Metabolomics in Systems Biochemistry. Andrew N. Lane, et al. Arch Biochem Biophys. ;628:123-131. PMC5545158, F1

Glucose is oxidized to pyruvate (glycolysis). Several intermediates are involved in parallel and intersecting pathways: glycogen metabolism, pentose phosphate pathway, serine pathways, lipid biosynthesis and the Krebs Cycle. G6P: glucose-6-phosphate; F6P fructose-6-phosphate; F1,6BP fructose-1,6-bisphosphate; GAP glyceraldehyde-3-phosphate; DHAP dihydroxyacetone phosphate; 1,3bisPG 1,3-bisphosphoglycerate; 2PGA 2-phosphogycerate; PEP phosphoenolpyruvate; Pyr pyruvate; OAA oxaloacetate; AcCoA acetyl CoA; Lac lactate; Ru5P ribose-5-phosphate; HK hexokinase; G6Pase glucose-6-phosphatase; PGI phosphoglucose isomerase; PFK1 phosphofructokinase 1; FBPase fructose 1,6 bisphosphatase; ALD aldolase; GAPDH glyceraldehyde-3- phosphate dehydrogenase; PGK phosphoglycerate kinase; PGM phosphoglycerate mutase; ENO enolase; PK pyruvate kinase; LDH lactate dehydrogenase; ALT alanine transaminase; PC pyruvate carboxylase; PDH pyruvate dehydrogenase; PPPox oxidative branch of the pentose phosphate pathway; PPPnx non-oxidative branch of the pentose phosphate pathway. Adapted from [] “With permission of Springer”.
